Slc8a1 (MGI:MGI:107956)
Organism: Mus musculus
Type: Gene Ontology causal activity model

Annotated activities:
- Slc8a1 has calcium:sodium antiporter activity [PMID 15336980]
- Slc8a1 acts causally upstream of or within calcium ion transport [PMID 12767889]
- Slc8a1 acts causally upstream of or within muscle cell development [PMID 15308581]
- Slc8a1 acts causally upstream of or within embryonic placenta development [PMID 21302256]
- Slc8a1 acts causally upstream of or within post-embryonic development [PMID 15308581]
- Slc8a1 acts causally upstream of or within cardiac muscle cell development (occurs in heart; results in development of cardiac muscle cell) [PMID 21302256]
- Slc8a1 acts causally upstream of or within embryonic heart tube development (results in development of heart) [PMID 21302256]
- Slc8a1 acts causally upstream of or within heart morphogenesis [PMID 15308581]
- Slc8a1 acts causally upstream of or within sodium ion transport [PMID 10075718, PMID 15336980]
- Slc8a1 acts causally upstream of or within regulation of the force of heart contraction [PMID 12767889]
- Slc8a1 acts causally upstream of or within cardiac muscle contraction [PMID 15308581]
- Slc8a1 has protein binding; input Atp1a2; occurs in heart [PMID 15485817]
- Slc8a1 has protein binding; input Atp1a1; occurs in heart [PMID 15485817]
Other statements:
- Slc8a1 (located in T-tubule) [PMID 22355118]
- Slc8a1 (located in basolateral plasma membrane (part of renal connecting tubule; part of epithelial cell)) [PMID 11423561]
- Slc8a1 (located in membrane) [PMID 15336980]
- Slc8a1 (located in membrane) [PMID 16407245]
- Slc8a1 (located in plasma membrane (part of cardiac muscle cell; part of heart)) [PMID 12767889]
- Slc8a1 (located in plasma membrane (part of heart)) [PMID 21302256]
- Slc8a1 (located in sarcolemma (part of heart)) [PMID 15485817]